YNCK0007W (SGD:S000006626)
GO-CAM causal activity model. Organism: Saccharomyces cerevisiae S288C.

Annotated activities:
- YNCK0007W acts in translational elongation [curator inference: PMID 9023104]
- YNCK0007W acts in mitochondrial translation [mutant phenotype: PMID 17560369]
- YNCK0007W has triplet codon-amino acid adaptor activity [mutant phenotype: PMID 17560369]
Other statements:
- YNCK0007W (located in cytosol) [direct assay: PMID 8915539]
- YNCK0007W (located in mitochondrion) [direct assay: PMID 8915539]